TIPIN: innate immunity interactions
Curated in InnateDB. Organism: Homo sapiens.

APP physically associates with TIPIN (physical association). protein array, PMID 21832049